Candidate Homo sapiens genes, from OCR of the figure and alias matching: RBP4, CRABP1, CRABP2, RDH10, ALDH1A1, PNPLA3, RDH11, ALDH1A2, CYP26A1, CYP1B1, CYP26B1, LRAT

Caption: Vitamin A metabolic pathway and the enzymes involved in retinoid metabolic flux in human liver. The scheme shows the major enzymes and retinoid-binding proteins involved in modulating the metabolic steps. The ligand-free apoCRBP has been shown to inhibit retinol esterification and stimulate ester hydrolysis in addition to having ALDH1A enzyme–specific effects on atRA formation. The CRABPs have been suggested to modulate RA oxidation by the apoCRABPs inhibiting CYP26 activity and the liganded holoCRABPs channeling their ligand to CYP26 for oxidation
Paper: LX-2 Stellate Cells Are a Model System for Investigating the Regulation of Hepatic Vitamin A Metabolism and Respond to Tumor Necrosis Factor α and Interleukin 1β. Lindsay C. Czuba, et al. Drug Metab Dispos. 2024 May;52(5). PMC11023816, F1
Pathway figure: Vitamin A metabolic pathway and the enzymes involved in retinoid metabolic flux in human liver
